Relations of Homo sapiens KDM5B in PhosphoSitePlus, through Pathway Commons

KDM5B has its phosphorylation controlled by CDK1 [PMID 23186163, 23312004, 23749302, 24670416, 24719451, 25159151 and 2 more].